# ADAMTS4
Class: enzyme
Family: M12: Astacin/Adamalysin
Genes: human ADAMTS4; mouse Adamts4; rat Adamts4

Ligands:
compound 15c [PMID: 21536437] (inhibitor, inhibition, selective; pIC50 8.9; human; PMID 21536437)